L-beta-Phenylalanine (cpd31133) in ModelSEED biochemistry

formula C9H11NO2, charge 0, mass 165.079; SMILES [NH3+][C@H](CC(=O)[O-])c1ccccc1; InChIKey UJOYFRCOTPUKAK-MRVPVSSYSA-N

Synonyms: (3R)-3-azaniumyl-3-phenylpropanoate; (3R)-beta-phenylalanine; (R)-3-Amino-3-phenylpropanoate; (R)-beta-phenylalanine; (R)-beta-phenylalanine zwitterion

KEGG C20487; MetaCyc CPD-14474; ChEBI 67158

Formed in:
- L-Phenylalanine <=> L-beta-Phenylalanine (rxn40128, EC 5.4.3.10)
- NH3 + (E)-Cinnamate <=> L-beta-Phenylalanine (rxn44254)
Consumed in:
- ATP + CoA + L-beta-Phenylalanine <=> PPi + AMP + (3R)-3-amino-3-phenylpropanoyl-CoA (rxn42053)